slc5a8l (ZFIN:ZDB-GENE-061110-98)
Organism: Danio rerio
Type: Gene Ontology causal activity model

Annotated activities:
- slc5a8l has secondary active monocarboxylate transmembrane transporter activity [direct assay: PMID 17255103]